Biomass and maintenance functions in Escherichia coli B str. REL606
Subsystem of iECB_1328, a genome-scale metabolic model of Escherichia coli B str. REL606. It holds 4 reactions and 2 genes.

1. E. coli biomass objective function (iJO1366) - WT - with 53.95 GAM estimate (BIOMASS_Ec_iJO1366_WT_53p95M)
   0.000223 10-Formyltetrahydrofolate [cytosol] + 0.000223 2-Demethylmenaquinol 8 [cytosol] + 2.5e-05 [2Fe-2S] iron-sulfur cluster [cytosol] + 0.000248 [4Fe-4S] iron-sulfur cluster [cytosol] + 0.000223 5-Methyltetrahydrofolate [cytosol] + 0.000279 Acetyl-CoA [cytosol] + 0.000223 Adenosylcobalamin [cytosol] + 0.499149 L-Alanine [cytosol] + 0.000223 S-Adenosyl-L-methionine [cytosol] + 0.28742 L-Arginine [cytosol] + 0.234232 L-Asparagine [cytosol] + 0.234232 L-Aspartate [cytosol] + 54.12 ATP [cytosol] + 0.000116 Bis-molybdopterin guanine dinucleotide [cytosol] + 2e-06 Biotin [cytosol] + 0.004952 Calcium [cytosol] + 0.000223 Chorismate [cytosol] + 0.004952 Chloride [cytosol] + 0.002944 Cardiolipin (tetrahexadecanoyl, n-C16:0) [periplasm] + 0.00229 Cardiolipin (tetrahexadec-9-enoyl, n-C16:1) [periplasm] + 0.00118 Cardiolipin (tetraoctadec-11-enoyl, n-C18:1) [periplasm] + 0.000168 CoA [cytosol] + 2.4e-05 Co2+ [cytosol] + 0.008151 Core oligosaccharide lipid A [extracellular space] + 0.129799 CTP [cytosol] + 0.000674 Copper [cytosol] + 0.088988 L-Cysteine [cytosol] + 0.024805 DATP [cytosol] + 0.025612 DCTP [cytosol] + 0.025612 DGTP [cytosol] + 0.024805 DTTP [cytosol] + 0.000223 Enterochelin [cytosol] + 0.000223 FAD [cytosol] + 0.006388 Fe2+ [cytosol] + 0.007428 Iron (Fe3+) [cytosol] + 0.255712 L-Glutamine [cytosol] + 0.255712 L-Glutamate [cytosol] + 0.595297 Glycine [cytosol] + 0.154187 Glycogen [cytosol] + 0.000223 Reduced glutathione [cytosol] + 0.209121 GTP [cytosol] + 48.7529 H2O [cytosol] + 0.000223 Heme O [cytosol] + 0.092056 L-Histidine [cytosol] + 0.282306 L-Isoleucine [cytosol] + 0.18569 Potassium [cytosol] + 0.437778 L-Leucine [cytosol] + 3e-06 Lipoate (protein bound) [cytosol] + 0.333448 L-Lysine [cytosol] + 3.1e-05 Malonyl CoA [cytosol] + 0.149336 L-Methionine [cytosol] + 0.008253 Magnesium [cytosol] + 0.000223 5,10-Methylenetetrahydrofolate [cytosol] + 0.000658 Manganese [cytosol] + 7e-06 Molybdate [cytosol] + 7e-06 Molybdopterin cytosine dinucleotide [cytosol] + 7e-06 Molybdopterin guanine dinucleotide [cytosol] + 0.000223 Menaquinol 8 [cytosol] + 0.001345 Two linked disacharide tripeptide murein units (uncrosslinked, middle of chain) [periplasm] + 0.000605 Two disacharide linked murein units, tripeptide crosslinked tetrapeptide (A2pm->D-ala) (middle of chain) [periplasm] + 0.005381 Two linked disacharide tetrapeptide murein units (uncrosslinked, middle of chain) [periplasm] + 0.005448 Two disacharide linked murein units, tetrapeptide corsslinked tetrapeptide (A2pm->D-ala) (middle of chain) [periplasm] + 0.000673 Three disacharide linked murein units (tetrapeptide crosslinked tetrapeptide (A2pm->D-ala) & tetrapeptide corsslinked tetrapeptide (A2pm->D-ala)) (middle of chain) [periplasm] + 0.001787 NAD+ [cytosol] + 4.5e-05 NADH [cytosol] + 0.000112 NADP+ [cytosol] + 0.000335 NADPH [cytosol] + 0.012379 Ammonium [cytosol] + 0.000307 Nickel [cytosol] + 0.012366 Phosphatidylethanolamine (dihexadecanoyl, n-C16:0) [cytosol] + 0.031798 Phosphatidylethanolamine (dihexadecanoyl, n-C16:0) [periplasm] + 0.009618 Phosphatidylethanolamine (dihexadec-9enoyl, n-C16:1) [cytosol] + 0.024732 Phosphatidylethanolamine (dihexadec-9enoyl, n-C16:1) [periplasm] + 0.004957 Phosphatidylethanolamine (dioctadec-11-enoyl, n-C18:1) [cytosol] + 0.012747 Phosphatidylethanolamine (dioctadec-11-enoyl, n-C18:1) [periplasm] + 0.005707 Phosphatidylglycerol (dihexadecanoyl, n-C16:0) [cytosol] + 0.004892 Phosphatidylglycerol (dihexadecanoyl, n-C16:0) [periplasm] + 0.004439 Phosphatidylglycerol (dihexadec-9-enoyl, n-C16:1) [cytosol] + 0.003805 Phosphatidylglycerol (dihexadec-9-enoyl, n-C16:1) [periplasm] + 0.002288 Phosphatidylglycerol (dioctadec-11-enoyl, n-C18:1) [cytosol] + 0.001961 Phosphatidylglycerol (dioctadec-11-enoyl, n-C18:1) [periplasm] + 0.180021 L-Phenylalanine [cytosol] + 0.000223 Protoheme [cytosol] + 0.214798 L-Proline [cytosol] + 0.03327 Putrescine [cytosol] + 0.000223 Pyridoxal 5'-phosphate [cytosol] + 0.000223 Ubiquinol-8 [cytosol] + 0.000223 Riboflavin [cytosol] + 0.209684 L-Serine [cytosol] + 0.000223 Siroheme [cytosol] + 0.004126 Sulfate [cytosol] + 0.006744 Spermidine [cytosol] + 9.8e-05 Succinyl-CoA [cytosol] + 0.000223 5,6,7,8-Tetrahydrofolate [cytosol] + 0.000223 Thiamine diphosphate [cytosol] + 0.246506 L-Threonine [cytosol] + 0.055234 L-Tryptophan [cytosol] + 0.133993 L-Tyrosine [cytosol] + 5.5e-05 Undecaprenyl diphosphate [cytosol] + 0.140101 UTP [cytosol] + 0.411184 L-Valine [cytosol] + 0.000324 Zinc [cytosol] => 53.95 ADP [cytosol] + 53.95 H+ [cytosol] + 53.9459 Phosphate [cytosol] + 0.749831 Diphosphate [cytosol]

2. E. coli biomass objective function (iJO1366) - core - with 53.95 GAM estimate (BIOMASS_Ec_iJO1366_core_53p95M)
   0.000223 10-Formyltetrahydrofolate [cytosol] + 2.6e-05 [2Fe-2S] iron-sulfur cluster [cytosol] + 0.000223 2-Octaprenyl-6-hydroxyphenol [cytosol] + 0.00026 [4Fe-4S] iron-sulfur cluster [cytosol] + 0.513689 L-Alanine [cytosol] + 0.000223 S-Adenosyl-L-methionine [cytosol] + 0.295792 L-Arginine [cytosol] + 0.241055 L-Asparagine [cytosol] + 0.241055 L-Aspartate [cytosol] + 54.1248 ATP [cytosol] + 0.000122 Bis-molybdopterin guanine dinucleotide [cytosol] + 2e-06 Biotin [cytosol] + 0.005205 Calcium [cytosol] + 0.005205 Chloride [cytosol] + 0.000576 CoA [cytosol] + 2.5e-05 Co2+ [cytosol] + 0.133508 CTP [cytosol] + 0.000709 Copper [cytosol] + 0.09158 L-Cysteine [cytosol] + 0.026166 DATP [cytosol] + 0.027017 DCTP [cytosol] + 0.027017 DGTP [cytosol] + 0.026166 DTTP [cytosol] + 0.000223 FAD [cytosol] + 0.006715 Fe2+ [cytosol] + 0.007808 Iron (Fe3+) [cytosol] + 0.26316 L-Glutamine [cytosol] + 0.26316 L-Glutamate [cytosol] + 0.612638 Glycine [cytosol] + 0.215096 GTP [cytosol] + 48.6015 H2O [cytosol] + 0.094738 L-Histidine [cytosol] + 0.290529 L-Isoleucine [cytosol] + 0.195193 Potassium [cytosol] + 0.019456 KDO(2)-lipid IV(A) [extracellular space] + 0.450531 L-Leucine [cytosol] + 0.343161 L-Lysine [cytosol] + 0.153686 L-Methionine [cytosol] + 0.008675 Magnesium [cytosol] + 0.000223 5,10-Methylenetetrahydrofolate [cytosol] + 0.000691 Manganese [cytosol] + 7e-06 Molybdate [cytosol] + 0.013894 Two disacharide linked murein units, pentapeptide crosslinked tetrapeptide (A2pm->D-ala) (middle of chain) [periplasm] + 0.001831 NAD+ [cytosol] + 0.000447 NADP+ [cytosol] + 0.013013 Ammonium [cytosol] + 0.000323 Nickel [cytosol] + 0.017868 Phosphatidylethanolamine (dihexadecanoyl, n-C16:0) [cytosol] + 0.045946 Phosphatidylethanolamine (dihexadecanoyl, n-C16:0) [periplasm] + 0.054154 Phosphatidylethanolamine (dihexadec-9enoyl, n-C16:1) [cytosol] + 0.02106 Phosphatidylethanolamine (dihexadec-9enoyl, n-C16:1) [periplasm] + 0.185265 L-Phenylalanine [cytosol] + 0.000223 Protoheme [cytosol] + 0.221055 L-Proline [cytosol] + 0.000223 Pyridoxal 5'-phosphate [cytosol] + 0.000223 Riboflavin [cytosol] + 0.215792 L-Serine [cytosol] + 0.000223 Siroheme [cytosol] + 0.004338 Sulfate [cytosol] + 0.000223 5,6,7,8-Tetrahydrofolate [cytosol] + 0.000223 Thiamine diphosphate [cytosol] + 0.253687 L-Threonine [cytosol] + 0.056843 L-Tryptophan [cytosol] + 0.137896 L-Tyrosine [cytosol] + 5.5e-05 Undecaprenyl diphosphate [cytosol] + 0.144104 UTP [cytosol] + 0.423162 L-Valine [cytosol] + 0.000341 Zinc [cytosol] => 53.95 ADP [cytosol] + 53.95 H+ [cytosol] + 53.9457 Phosphate [cytosol] + 0.773903 Diphosphate [cytosol]

3. ATP maintenance requirement (ATPM), EC 3.6.1.5, 3.6.3.34, 3.6.3.20, 3.6.3.53, 3.6.3.8, 3.6.3.32, 3.6.4.12, 3.6.3.48, 3.6.3.40, 3.6.3.9, 3.6.3.23, 3.6.3.22, 3.6.3.54, 3.6.3.1, 3.6.1.8, 3.6.3.29, 3.6.3.17, 3.6.3.50, 3.6.3.39, 3.6.3.19, 3.6.3.4, 3.6.3.35, 3.6.3.16, 3.6.4.4, 3.6.3.37, 3.6.4.8, 3.6.3.31, 3.6.3.6, 3.6.4.5, 3.6.3.52, 3.6.3.2, 3.6.3.14, 3.6.3.51, 3.6.3.25, 3.6.3.38, 3.6.3.33, 3.6.3.43, 3.6.4.10, 3.6.4.13, 3.6.3.3, 3.6.3.10, 3.6.3.24, 3.6.3.44, 3.6.3.15, 3.6.3.5, 3.6.1.3, 3.6.1.15, 3.6.4.2, 3.6.4.3, 3.6.3.42, 3.6.3.11, 3.6.3.28, 3.6.3.30, 3.6.4.1, 3.6.4.11, 3.6.3.47, 3.6.4.6, 3.6.3.36, 3.6.3.21, 3.6.3.12, 3.6.3.18, 3.6.3.26, 3.6.3.27, 3.6.3.7, 3.6.4.9, 3.6.4.7, 3.6.3.46, 3.6.3.41, 3.6.3.49
   ATP + H2O => ADP + H+ + Phosphate  (cytosol)

4. Nucleoside-triphosphatase (ATP) (NTP1), EC 3.6.1.5, 3.6.3.34, 3.6.3.20, 3.6.3.53, 3.6.3.8, 3.6.3.32, 3.6.4.12, 3.6.3.48, 3.6.3.40, 3.6.3.9, 3.6.3.23, 3.6.3.22, 3.6.3.54, 3.6.3.1, 3.6.1.8, 3.6.3.29, 3.6.3.17, 3.6.3.50, 3.6.3.39, 3.6.3.19, 3.6.3.4, 3.6.3.35, 3.6.3.16, 3.6.4.4, 3.6.3.37, 3.6.4.8, 3.6.3.31, 3.6.3.6, 3.6.4.5, 3.6.3.52, 3.6.3.2, 3.6.3.14, 3.6.3.51, 3.6.3.25, 3.6.3.38, 3.6.3.33, 3.6.3.43, 3.6.4.10, 3.6.4.13, 3.6.3.3, 3.6.3.10, 3.6.3.24, 3.6.3.44, 3.6.3.15, 3.6.3.5, 3.6.1.3, 3.6.1.15, 3.6.4.2, 3.6.4.3, 3.6.3.42, 3.6.3.11, 3.6.3.28, 3.6.3.30, 3.6.4.1, 3.6.4.11, 3.6.3.47, 3.6.4.6, 3.6.3.36, 3.6.3.21, 3.6.3.12, 3.6.3.18, 3.6.3.26, 3.6.3.27, 3.6.3.7, 3.6.4.9, 3.6.4.7, 3.6.3.46, 3.6.3.41, 3.6.3.49
   ATP + H2O => ADP + H+ + Phosphate  (cytosol)
   Genes: hscC [ECB_00616] or yjeQ [ECB_04031]